Relations of Homo sapiens RFNG in INOH, through Pathway Commons
The pairs below are inferred automatically from reactions and complexes. Any citations are for those, not for the pair itself. Where INOH names a whole class, such as kinases, every member is listed, tested or not.

RFNG changes the state of NOTCH1 [PMID 9187150, 9207795, 10935626, 10935637, 12464310, 14986688 and 1 more]; NOTCH2 [PMID 9187150, 9207795, 10935626, 10935637, 12464310, 14986688 and 1 more]; NOTCH3 [PMID 9187150, 9207795, 10935626, 10935637, 12464310, 14986688 and 1 more]; NOTCH4 [PMID 9187150, 9207795, 10935626, 10935637, 12464310, 14986688 and 1 more].